Ginsenoside Rh2 reduces depression in offspring of mice with maternal toxoplasma infection during pregnancy by inhibiting microglial activation via the HMGB1/TLR4/NFKB signaling pathway
Ginsenoside Rh2 reduces depression in offspring of mice with maternal toxoplasma infection during pregnancy by inhibiting microglial activation via the HMGB1/TLR4/NF-κB signaling pathway. Xiang Xu, et al. J Ginseng Res. 2022 Jan;46(1):62-70. PMC8753429, F6

Schematic diagram for the possible mechanisms by which GRh2 suppresses the maternal toxoplasma infection-induced depression-like behaviors in the offspring mice. The activation of microglia and neuroinflammation can be inhibited by GRh2 via the HMGB1/TLR4/NF-κB signaling pathway, thereby reducing the depression-like behaviors in these mice.

Automatic matches of the figure's words to Homo sapiens gene names (unchecked): MICE, TLR4, HMGB1, MYD88
